Phenacemide Drug Metabolism Action Pathway (PW145210)

Organism: Homo sapiens
Category: Drug Action

Compounds and other labels in the diagram:
Phenacemide